MNXR165454: D-2-hydroxyacid dehydrogenase (quinone)

Reaction: a quinol (MNXM56807) + a 2-oxocarboxylate (MNXM730322) = a (2R)-2-hydroxycarboxylate (MNXM729443) + a quinone (MNXM740099)
Not balanced or not checked.
Compounds:
- a quinol (MNXM56807; chebi:24646), C6H2O2*4, charge 0, SMILES [*]C1=C([*])C(O)=C([*])C([*])=C1O
- a 2-oxocarboxylate (MNXM730322; chebi:35179), C2O3*, charge -1, SMILES [*]C(=O)C(=O)[O-]
- a (2R)-2-hydroxycarboxylate (MNXM729443; chebi:58314), C2H2O3*, charge -1, SMILES [*][C@@H](O)C(=O)[O-]
- a quinone (MNXM740099; chebi:132124), C6O2*4, charge 0, SMILES [*]C1=C([*])C(=O)C([*])=C([*])C1=O
EC numbers: 1.1.5.10 (D-2-hydroxyacid dehydrogenase (quinone))

The same reaction in each source database:
- Rhea 11272: a (2R)-2-hydroxycarboxylate + a quinone = a 2-oxocarboxylate + a quinol
